EC 1.1.1.203: uronate dehydrogenase

Other names: uronic acid dehydrogenase
Class: Oxidoreductases (EC 1.-.-.-) > Acting on the CH-OH group of donors (EC 1.1.-.-) > With NAD(+) or NADP(+) as acceptor (EC 1.1.1.-)
Reaction catalysed:
- beta-D-galacturonate + NAD(+) = D-galactaro-1,5-lactone + NADH + H(+)
- beta-D-glucuronate + NAD(+) = D-glucaro-1,5-lactone + NADH + H(+)
Rhea reactions: beta-D-galacturonate + NAD(+) = D-galactaro-1,5-lactone + NADH + H(+) (RHEA:22404); beta-D-glucuronate + NAD(+) = D-glucaro-1,5-lactone + NADH + H(+) (RHEA:43500)
Comments:
- The enzyme, characterized from the bacterium Agrobacterium fabrum, participates in oxidative degradation pathways for galacturonate and glucuronate.
- The enzyme can only accept the beta anomeric form of the substrate.
- The 1,5 lactone product is rather stable at cytosolic pH and does not hydrolyze spontaneously at a substantial rate.
- Formerly EC 1.2.1.35.
Pathways recorded on its proteins:
- Carbohydrate acid metabolism; D-galacturonate degradation via prokaryotic oxidative pathway (3)

Swiss-Prot proteins (3 in 3 organisms):
- Agrobacterium fabrum (strain C58 / ATCC 33970) (Agrobacterium tumefaciens (strain C58)): udh (Q7CRQ0)
- Pseudomonas putida (strain ATCC 47054 / DSM 6125 / CFBP 8728 / NCIMB 11950 / KT2440): udh (Q88NN6)
- Pseudomonas syringae pv. tomato (strain ATCC BAA-871 / DC3000): udh (Q888H1)
